Sde2: innate immunity interactions
Curated in InnateDB. Organism: Mus musculus.

- Tal1 interacts with Sde2 (physical association; Sde2 dna). chromatin immunoprecipitation assay, hematopoietic progenitor cell, hematopoietic cell line, PMID 19346495